Organism: Homo sapiens

Receptors in cell-cell communication lists:
[this ligand] (Protocadherin gamma-A11): listed by CellChatDB v2, ConnectomeDB2025; PCDH signalling; cell-cell contact; inferred from the human pair; PMID 35253643, 32694982, 25171406
RYK (Inactive tyrosine-protein kinase RYK): listed by NicheNet v1; predicted

Ligand: PCDHGA11
Protein name: Protocadherin gamma-A11